Caption: Chlorophyll Metabolic Pathway in Land Plants.Land plants possess two CBR isozymes, NYC1 and NOL. The metal-chelating substance (MCS) has not yet been identified. CS, chlorophyll synthase; PPH, pheophytinase; PAO, pheophorbide a oxygenase.
Paper: Identification of the 7-Hydroxymethyl Chlorophyll a Reductase of the Chlorophyll Cycle in Arabidopsis. Miki Meguro, et al. Plant Cell. 2011 Sep;23(9):3442-3453. PMC3203437, F1
Pathway figure: Chlorophyll Metabolic Pathway in Land Plants.Land plants possess two CBR isozymes, NYC1 and NOL
